RPL15B (SGD:S000004728)
GO-CAM causal activity model. Organism: Saccharomyces cerevisiae S288C.

Annotated activities:
- RPL15B has RNA binding [direct assay: PMID 6337137]
- RPL15B acts in cytoplasmic translation [direct assay: PMID 6814480]
- RPL15B acts in macroautophagy [mutant phenotype: PMID 19793921]
- RPL15B has structural constituent of ribosome [direct assay: PMID 6814480]
Other statements:
- RPL15B (located in cytoplasm) [high throughput direct assay: PMID 22842922]
- RPL15B (located in nucleolus) [high throughput direct assay: PMID 22842922]
- RPL15B (located in nucleus) [high throughput direct assay: PMID 22842922]
- RPL15B (part of cytosolic large ribosomal subunit) [direct assay: PMID 6814480]